A KEGG ortholog group

This ortholog is 45S pre-ribosomal RNA.
KEGG ortholog K28391
Symbol: pre-rRNA

[Genes in model organisms]
- Homo sapiens (human): RNA45SN5, RNA45SN1, RNA45SN4, RNA45SN2, RNA45SN3
